Gmps (MGI:MGI:2448526)
Organism: Mus musculus
Type: Gene Ontology causal activity model

Annotated activities:
- Gmps has GMP synthase activity [sequence orthology: GO_REF:0000008]
- Gmps acts causally upstream of or within GMP biosynthetic process [sequence orthology: GO_REF:0000008]
Other statements:
- Gmps (located in cytosol) [sequence orthology: GO_REF:0000008]